Terpenoid biosynthesis in Colletotrichum orbiculare (strain 104-T / ATCC 96160 / CBS 514.97 / LARS 414 / MAFF 240422) (Cucumber anthracnose fungus) (Colletotrichum lagenarium)

Class: Secondary metabolite biosynthesis

Member: Sesterterpene synthase btcA, gene btcA, UniProt N4V6D4, EC 4.2.3.-, 2.5.1.29, 2.5.1.81
  isopentenyl diphosphate + (2E,6E)-farnesyl diphosphate => (2E,6E,10E)-geranylgeranyl diphosphate + diphosphate [RHEA:17653]
  isopentenyl diphosphate + (2E,6E,10E)-geranylgeranyl diphosphate => (2E,6E,10E,14E)-geranylfarnesyl diphosphate + diphosphate [RHEA:25694]
  Cofactors: Mg(2+)
  Evidence for the pathway: experimental
Member: Cytochrome P450 monooxygenase btcB, gene btcB, UniProt A0A484FXR4, EC 1.-.-.-
  Cofactors: heme
  Location: Membrane; Single-pass membrane protein
  Function: Cytochrome P4590 monooxygenase part of the gene cluster that mediates the biosynthesis of betaestacins (Ref.3). The bifunctional terpene synthase btcA converts isopentenyl diphosphate (IPP) and dimethylallyl diphosphate (DMAPP) into the sesterterpene betaestacin I (Ref.3). The C-terminal prenyltransferase (PT) domain of btcA catalyzes formation of GFPP, whereas the N-terminal terpene cyclase (TC) domain catalyzes the cyclization of GFPP into betaestacin I (Ref.3). The cytochrome P450 monooxygenase btcB oxidizes the C25 methyl group of betaestacin I to yield the carboxylic acid betaestacin IV via the alcohol betaestacin III (Ref.3). The cytochrome P450 monooxygenase btcC further catalyzes the multistep oxidation of betaestacin IV to produce several compounds, including betaestacins Va, Vb, Vc and VI (Ref.3).
  Evidence for the pathway: experimental
Member: Cytochrome P450 monooxygenase btcC, gene btcC, UniProt A0A484FVL2, EC 1.-.-.-
  Cofactors: heme
  Location: Membrane; Single-pass membrane protein
  Function: Cytochrome P4590 monooxygenase part of the gene cluster that mediates the biosynthesis of betaestacins (Ref.3). The bifunctional terpene synthase btcA converts isopentenyl diphosphate (IPP) and dimethylallyl diphosphate (DMAPP) into the sesterterpene betaestacin I (Ref.3). The C-terminal prenyltransferase (PT) domain of btcA catalyzes formation of GFPP, whereas the N-terminal terpene cyclase (TC) domain catalyzes the cyclization of GFPP into betaestacin I (Ref.3). The cytochrome P450 monooxygenase btcB oxidizes the C25 methyl group of betaestacin I to yield the carboxylic acid betaestacin IV via the alcohol betaestacin III (Ref.3). The cytochrome P450 monooxygenase btcC further catalyzes the multistep oxidation of betaestacin IV to produce several compounds, including betaestacins Va, Vb, Vc and VI (Ref.3).
  Evidence for the pathway: experimental
